Tim17a-Tim23 complex
Rattus norvegicus, CORUM

The Tim17-Tim23 and the Tim44-mHsp70 complexesin rat liver mitochondria were detected by immunoprecipitation.

Synonyms: Timm17-Timm23 complex
Functions: mitochondrion; mitochondrial inner membrane; protein transport; intracellular protein transport
Cell line: liver mitochondria
Purification: coimmunoprecipitation
Reference: PMID 9538267

Subunits (2):
- Timm17a (translocase of inner mitochondrial membrane 17A): Mitochondrial import inner membrane translocase subunit Tim17-A
- Timm23 (translocase of inner mitochondrial membrane 23): Mitochondrial import inner membrane translocase subunit Tim23
